Regulated entity: ECM_disassembly
Type: phenotype
Organism: Homo sapiens
Identifier: SIGNOR-PH80

Curated causal relations that act on it:
CTSK (Cathepsin K) up-regulates ECM_disassembly (phenotype) (indirect).
  Evidence (PMID 11920402): Cathepsins K and S have been implicated in various aspects of extracellular matrix degradation and inflammatory responses.

CTSS (Cathepsin S) up-regulates ECM_disassembly (phenotype) (indirect).
  Evidence (PMID 11920402): Cathepsins K and S have been implicated in various aspects of extracellular matrix degradation and inflammatory responses.

MMP1 (Interstitial collagenase) up-regulates ECM_disassembly (phenotype) (indirect).
  Evidence (PMID 17318226): Historically, MMPs were thought to function mainly as enzymes that degrade structural components of the ECM.

MMP10 (Stromelysin-2) up-regulates ECM_disassembly (phenotype) (indirect).
  Evidence (PMID 17318226): Historically, MMPs were thought to function mainly as enzymes that degrade structural components of the ECM.

MMP11 (Stromelysin-3) up-regulates ECM_disassembly (phenotype) (indirect).
  Evidence (PMID 17318226): Historically, MMPs were thought to function mainly as enzymes that degrade structural components of the ECM.

MMP12 (Macrophage metalloelastase) up-regulates ECM_disassembly (phenotype) (indirect).
  Evidence (PMID 17318226): Historically, MMPs were thought to function mainly as enzymes that degrade structural components of the ECM.

MMP13 (Collagenase 3) up-regulates ECM_disassembly (phenotype) (indirect).
  Evidence (PMID 17318226): Historically, MMPs were thought to function mainly as enzymes that degrade structural components of the ECM.

MMP14 (Matrix metalloproteinase-14) up-regulates ECM_disassembly (phenotype) (indirect).
  Evidence (PMID 17318226): Historically, MMPs were thought to function mainly as enzymes that degrade structural components of the ECM.

MMP15 (Matrix metalloproteinase-15) up-regulates ECM_disassembly (phenotype) (indirect).
  Evidence (PMID 17318226): Historically, MMPs were thought to function mainly as enzymes that degrade structural components of the ECM.

MMP16 (Matrix metalloproteinase-16) up-regulates ECM_disassembly (phenotype) (indirect).
  Evidence (PMID 17318226): Historically, MMPs were thought to function mainly as enzymes that degrade structural components of the ECM.

MMP17 (Matrix metalloproteinase-17) up-regulates ECM_disassembly (phenotype) (indirect).
  Evidence (PMID 17318226): Historically, MMPs were thought to function mainly as enzymes that degrade structural components of the ECM.

MMP19 (Matrix metalloproteinase-19) up-regulates ECM_disassembly (phenotype) (indirect).
  Evidence (PMID 17318226): Historically, MMPs were thought to function mainly as enzymes that degrade structural components of the ECM.

MMP2 (72 kDa type IV collagenase) up-regulates ECM_disassembly (phenotype) (indirect).
  Evidence (PMID 17318226): Historically, MMPs were thought to function mainly as enzymes that degrade structural components of the ECM.

MMP20 (Matrix metalloproteinase-20) up-regulates ECM_disassembly (phenotype) (indirect).
  Evidence (PMID 17318226): Historically, MMPs were thought to function mainly as enzymes that degrade structural components of the ECM.

MMP21 (Matrix metalloproteinase-21) up-regulates ECM_disassembly (phenotype) (indirect).
  Evidence (PMID 17318226): Historically, MMPs were thought to function mainly as enzymes that degrade structural components of the ECM.

MMP23B (Matrix metalloproteinase-23) up-regulates ECM_disassembly (phenotype) (indirect).
  Evidence (PMID 17318226): Historically, MMPs were thought to function mainly as enzymes that degrade structural components of the ECM.

MMP24 (Matrix metalloproteinase-24) up-regulates ECM_disassembly (phenotype) (indirect).
  Evidence (PMID 17318226): Historically, MMPs were thought to function mainly as enzymes that degrade structural components of the ECM.

MMP25 (Matrix metalloproteinase-25) up-regulates ECM_disassembly (phenotype) (indirect).
  Evidence (PMID 17318226): Historically, MMPs were thought to function mainly as enzymes that degrade structural components of the ECM.

MMP26 (Matrix metalloproteinase-26) up-regulates ECM_disassembly (phenotype) (indirect).
  Evidence (PMID 17318226): Historically, MMPs were thought to function mainly as enzymes that degrade structural components of the ECM.

MMP27 (Matrix metalloproteinase-27) up-regulates ECM_disassembly (phenotype) (indirect).
  Evidence (PMID 17318226): Historically, MMPs were thought to function mainly as enzymes that degrade structural components of the ECM.

MMP28 (Matrix metalloproteinase-28) up-regulates ECM_disassembly (phenotype) (indirect).
  Evidence (PMID 17318226): Historically, MMPs were thought to function mainly as enzymes that degrade structural components of the ECM.

MMP3 (Stromelysin-1) up-regulates ECM_disassembly (phenotype) (indirect).
  Evidence (PMID 17318226): Historically, MMPs were thought to function mainly as enzymes that degrade structural components of the ECM.

MMP7 (Matrilysin) up-regulates ECM_disassembly (phenotype) (indirect).
  Evidence (PMID 17318226): Historically, MMPs were thought to function mainly as enzymes that degrade structural components of the ECM.

MMP8 (Neutrophil collagenase) up-regulates ECM_disassembly (phenotype) (indirect).
  Evidence (PMID 17318226): Historically, MMPs were thought to function mainly as enzymes that degrade structural components of the ECM.

MMP9 (Matrix metalloproteinase-9) up-regulates ECM_disassembly (phenotype) (indirect).
  Evidence (PMID 17318226): Historically, MMPs were thought to function mainly as enzymes that degrade structural components of the ECM.